MNXR204884: reaction in the MetaNetX namespace

Reaction: 2-demethylmenaquinol-8 + dihydroxyacetone phosphate = sn-glycerol 3-phosphate + a 2-demethylmenaquinone
Not balanced or not checked.
Compounds:
- 2-demethylmenaquinol-8 (MNXM558; chebi:61873), C50H72O2, charge 0, SMILES CC(C)=CCC/C(C)=C/CC/C(C)=C/CC/C(C)=C/CC/C(C)=C/CC/C(C)=C/CC/C(C)=C/CC/C(C)=C/CC1=CC(O)=C2C=CC=CC2=C1O
- dihydroxyacetone phosphate (MNXM77; chebi:57642), C3H5O6P, charge -2, SMILES O=C(CO)COP(=O)([O-])[O-]
- sn-glycerol 3-phosphate (MNXM66; chebi:57597), C3H7O6P, charge -2, SMILES O=P([O-])([O-])OC[C@H](O)CO
- a 2-demethylmenaquinone (MNXM739528; chebi:28192), C15H14O2, charge 0, SMILES CC(C)=CCC1=CC(=O)C2=CC=CC=C2C1=O

The same reaction in each source database:
- VMH G3PD7: 2-Demethylmenaquinone 8 + Glycerol 3-phosphate => Dihydroxyacetone phosphate + 2-Demethylmenaquinol 8
